# 7-(Dihydroxymethyl)bacteriochlorophyllide c <=> Bacteriochlorophyllide e + H2O
KEGG reaction R11709

Equation
7-(Dihydroxymethyl)bacteriochlorophyllide c <=> Bacteriochlorophyllide e + H2O

Compounds
- H2O (C00001, H2O)
- 7-(Dihydroxymethyl)bacteriochlorophyllide c (C20650, C31H28MgN4O6(R1)(R2))
- Bacteriochlorophyllide e (C21582, C31H26MgN4O5(R1)(R2))

Substrate-product pairs
- 7-(Dihydroxymethyl)bacteriochlorophyllide c / Bacteriochlorophyllide e (RC03289)

Enzymes
- bacteriochlorophyllide c C-71-hydroxylase (EC 1.17.98.2)

Comment
- spontaneous
- the last step of three-step reaction (see R11710, R11484+R10437+R11709)

Cross-references
- RHEA: 52263
